microRNA: hsa-miR-4764-5p
Species: Homo sapiens
Database: miRTarBase
Content: experimentally tested microRNA to target interactions; genes are those of the organism named

Weak evidence from HITS-CLIP, PMID 19536157 (4):
- DLGAP2 (DLG associated protein 2)
- ATP5MF-PTCD1 (ATP5MF-PTCD1 readthrough)
- PTCD1 (pentatricopeptide repeat domain 1)
- ZNF518B (zinc finger protein 518B)

Weak evidence from HITS-CLIP, PMID 23313552 (3):
SLC16A9, AGBL5, GET4

Weak evidence from HITS-CLIP, PMID 23824327 (1):
- FGFR3 (fibroblast growth factor receptor 3)

Weak evidence from HITS-CLIP, PMID 24906430 (1):
- ZNF790 (zinc finger protein 790)

Weak evidence from HITS-CLIP, PMID 27418678 (1):
ZBTB20

Weak evidence from PAR-CLIP, PMID 20371350 (2):
- KLHL15 (kelch like family member 15)
- OPA3 (outer mitochondrial membrane lipid metabolism regulator OPA3)

Weak evidence from PAR-CLIP, PMID 21572407 (6):
ADH4 ENOX2 MAPRE2 NDRG1 NR3C1 PHAF1

Weak evidence from PAR-CLIP, PMID 22012620 (4):
- MTRNR2L3 (MT-RNR2 like 3 (pseudogene))
- RRP8 (ribosomal RNA processing 8)
- SULT1B1 (sulfotransferase family 1B member 1)
- TAF1D (TATA-box binding protein associated factor, RNA polymerase I subunit D)

Weak evidence from PAR-CLIP, PMID 22100165 (7):
LRWD1 RBM7 RREB1 CYRIB KLHL28 CUL3 IHH

Weak evidence from PAR-CLIP, PMID 23446348 (8):
AMD1, YOD1, TSC22D3, RAB32, FYRD1, SHISA9, FAM241A, KIF18B

Weak evidence from PAR-CLIP, PMID 23592263 (23):
DUSP18, CCL16, PRDX5, STOML3, SPRY4, SETD1B, UHMK1, KLHL25, FEM1A, SOD2, POTED, COX10, SUMO2, WNT7B, PCCB, MKNK2, TADA2B, B4GALT5, KMT5A, GPR137C, DNAJC10, TMED10, DAB2

Weak evidence from PAR-CLIP, PMID 24398324 (1):
- DGS2 (DiGeorge syndrome/velocardiofacial syndrome complex 2)

Weak evidence from PAR-CLIP, PMID 26701625 (7):
- BCL2L1 (BCL2 like 1)
- FOXK1 (forkhead box K1)
- LASP1 (LIM and SH3 protein 1)
- LHX6 (LIM homeobox 6)
- LUZP1 (leucine zipper protein 1)
- SEC24C (SEC24 homolog C, COPII component)
- TRMT5 (tRNA methyltransferase 5)

Weak evidence from PAR-CLIP, PMID 27292025 (1):
NACC1
